Organism: Psychrobacter sp. (strain PRwf-1)

Member: 7-cyano-7-deazaguanine synthase, gene queC (PsycPRwf_1766), UniProt A5WGB5, EC 6.3.4.20
  7-carboxy-7-carbaguanine + NH4(+) + 2 ATP => 7-cyano-7-carbaguanine + 2 AMP + 2 diphosphate + 2 H(+) [RHEA:27982]
  7-carboxy-7-carbaguanine + ATP + H(+) => 7-carboxyadenylyl-7-carbaguanine + diphosphate [RHEA:85175]
  7-carboxyadenylyl-7-carbaguanine + NH4(+) => 7-amido-7-carbaguanine + AMP + 2 H(+) [RHEA:85179]
  7-amido-7-carbaguanine + ATP => 7-iminomethyladenylyl-7-carbaguanine + diphosphate [RHEA:85183]
  7-iminomethyladenylyl-7-carbaguanine => 7-cyano-7-carbaguanine + AMP + H(+) [RHEA:85187]
  Cofactors: Zn(2+)
  Function: Catalyzes the ATP-dependent conversion of 7-carboxy-7-deazaguanine (CDG) to 7-cyano-7-deazaguanine (preQ(0)).
  Evidence for the pathway: by sequence model

Pathway: 7-cyano-7-deazaguanine biosynthesis (purine metabolism) in Psychrobacter sp. (strain PRwf-1).
